Dual-specificity protein phosphatase SDP1 (SDP1, UniProt P40479)

Organism: Saccharomyces cerevisiae S288C
EC: 3.1.3.48

Regulation
Dual-specificity protein phosphatase SDP1 inhibits (-) Dephosphorylated mitogen-activated protein kinase SLT2/MPK1

Function
Stress-inducible dual-specificity MAP kinase phosphatase; negatively regulates Slt2p MAP kinase by direct dephosphorylation, diffuse localization under normal conditions shifts to punctate localization after heat shock; SDP1 has a paralog, MSG5, that arose from the whole genome duplication. - Yeast Genome